Curcumol Ameliorates Diabetic Nephropathy by Inhibiting Podocyte Ferroptosis Through the xCT/GPX4 Pathway
Curcumol Ameliorates Diabetic Nephropathy by Inhibiting Podocyte Ferroptosis Through the xCT/GPX4 Pathway. Yue Ji, et al. J Diabetes Res. 2026;2026(NA). PMC13140817, F8

Cur exerts therapeutic effects on DKD by activating the xCT/GPX4 pathway to inhibit podocyte ferroptosis

Possible Homo sapiens genes, matched automatically to the figure's text: SLC3A2, SLC7A11, STEAP3, GPX4
Possible Mus musculus genes, matched automatically to the figure's text: Trf, Slc3a2, Slc7a11, Steap3, Gpx4
